Kinase: Gsk3b (glycogen synthase kinase 3 beta)
Organism: Mus musculus
Source: PhosphoSitePlus kinase-substrate dataset
Notation: residue and position, then seven residues on each side, with modifiable residues in lower case

Substrates (67):
- Arhgap31 (Rho GTPase activating protein 31): T776 tPAPPPPtPLEEEPE (in vivo and in vitro, human kinase)
- Atp2a2 (ATPase, Ca++ transporting, cardiac muscle, slow twitch 2): S663 EFDELsPsAQRDACL (in vivo, human kinase)
- Atxn3 (ataxin 3): S29 LLQGEYFsPVELSSI in Josephin (in vivo and in vitro, human kinase)
- Axin1 (axin 1): T480 HVQRVMRtPGCQsPG in Axin_b-cat_bind (in vivo and in vitro); S485 MRtPGCQsPGPGHRs in Axin_b-cat_bind (in vivo and in vitro)
- Cap1 (cyclase associated actin cytoskeleton regulatory protein 1): S309 PKPQtsPsPKPAtKK (in vitro); S309 PKPQtsPsPKPAtKK (in vivo, human kinase)
- Carm1 (coactivator-associated arginine methyltransferase 1): T132 LKTCRGHtLERSVFS in CARM1 (in vivo)
- Cblb (Cbl proto-oncogene b): S480 RQNsPVtsPGssPLA (in vivo); S476 KCTDRQNsPVtsPGs (in vivo)
- Ccnd1 (cyclin D1): T286 EEAGLACtPtDVRDV (in vivo and in vitro); T288 AGLACtPtDVRDVDI (in vitro)
- Ccnd3 (cyclin D3): T283 QGPSQTStPTDVTAI (in vivo and in vitro)
- Cdh1 (cadherin 1): S849 sEAAsLssLNSsEsD in CADH_Y-type_LIR (in vitro, human kinase)
- Cebpb (CCAAT/enhancer binding protein beta): T179 GSsGsLStssSssPP (in vivo and in vitro); T188 sSssPPGtPSPADAK (in vivo); S184 LStssSssPPGtPSP (in vivo and in vitro); T179 GSsGsLStssSssPP (in vivo and in vitro, human kinase); S184 LStssSssPPGtPSP (in vitro, human kinase)
- Cry2 (cryptochrome circadian regulator 2): S553 TGPRALSsGPAsPKR (in vivo and in vitro); S557 ALSsGPAsPKRKLEA (in vitro)
- Ctnnb1 (catenin beta 1): S37 YLDsGIHsGATtTAP (in vivo and in vitro); S45 GATtTAPsLsGkGNP (in vivo); S29 VsHWQQQsYLDsGIH (in vivo); T120 QFDAAHPtNVQRLAE (in vivo); T41 GIHsGATtTAPsLsG (in vivo); S33 QQQsYLDsGIHsGAT (in vivo and in vitro); T41 GIHsGATtTAPsLsG (in vivo, human kinase); S33 QQQsYLDsGIHsGAT (in vivo, human kinase); S37 YLDsGIHsGATtTAP (in vivo, human kinase)
- Ctnnd1 (catenin delta 1): S252 MEGyRAPsRQDVyGP (in vitro, human kinase); T310 GtARRtGtPsDPRRR (in vitro, human kinase)
- Ctnnd2 (catenin delta 2): T1078 RPySSSRtPsIsPVR (in vivo and in vitro, human kinase)
- Dhx33 (DEAH-box helicase 33): T482 KDDQLTLtPIGRKMA (in vivo and in vitro)
- Dpysl2 (dihydropyrimidinase-like 2): T514 sVtPktVtPAssAkt (in vivo); T509 PVCEVsVtPktVtPA (in vivo)
- Dpysl3 (dihydropyrimidinase-like 3): T509 PVFDLtttPkGGtPA (in vivo)
- Dzip1 (DAZ interacting protein 1): S520 KPSSTSPsPQELRTN (in vivo and in vitro)
- Fbxl21 (F-box and leucine-rich repeat protein 21): S37 LRQtHALsVLLDWGT (in vivo, human kinase); T33 LCSSLRQtHALsVLL (in vivo, human kinase)
- Fto (FTO alpha-ketoglutarate dependent dioxygenase): S249 YSYsCEGsEDEsEDE in FTO_NTD (in vivo); S253 CEGsEDEsEDEsSFE in FTO_NTD (in vivo); S249 YSYsCEGsEDEsEDE in FTO_NTD (in vitro, human kinase); S253 CEGsEDEsEDEsSFE in FTO_NTD (in vitro, human kinase)
- Gphn (gephyrin): S270 LsttPsEsPRAQATs (in vitro); S270 LsttPsEsPRAQATs (in vivo, human kinase)
- Gsk3b (glycogen synthase kinase 3 beta): Y216 RGEPNVsyICsRYYR in Pkinase (in vivo)
- Gys1 (glycogen synthase 1, muscle): S641 YRyPRPAsVPPsPsL in Glycogen_syn (in vivo, human kinase)
- Htr1b (5-hydroxytryptamine (serotonin) receptor 1B): S154 ITDAVEYsAKRtPKR in 7tm_1 (in vivo, human kinase)
- Il17ra (interleukin 17 receptor A): T779 EVVLEGCtPSEEEQR (in vitro, human kinase)
- Il1rl1 (interleukin 1 receptor-like 1): S442 AATVVESsIQNsRRQ in TIR (in vivo); S442 AATVVESsIQNsRRQ in TIR (in vivo, human kinase)
- Il22ra1 (interleukin 22 receptor, alpha 1): S414 VEDsGKDsTPGILST (in vivo and in vitro, human kinase); S410 YAVCVEDsGKDsTPG (in vivo and in vitro, human kinase)
- Irf1 (interferon regulatory factor 1): T181 LDMERDItPALsPCV (in vitro, rabbit kinase); T181 LDMERDItPALsPCV (in vivo, human kinase); S185 RDItPALsPCVVSSS (in vivo, human kinase)
- Jun (Jun proto-oncogene, AP-1 transcription factor subunit): T242 VPEMPGEtPPLsPID in Jun (in vitro); S246 PGEtPPLsPIDMESQ (in vitro)
- Kcnd2 (potassium voltage-gated channel, Shal-related family, member 2): S616 EGDDRPEsPEYsGGN (in vivo)
- Lpcat1 (lysophosphatidylcholine acyltransferase 1): S178 RPVFVSRsDQDsRRK in Acyltransferase (in vitro); S182 VSRsDQDsRRKTVEE in Acyltransferase (in vitro); S182 VSRsDQDsRRKTVEE in Acyltransferase (in vivo, human kinase); S178 RPVFVSRsDQDsRRK in Acyltransferase (in vivo, human kinase)
- Mafa (MAF bZIP transcription factor A): T53 PPGsLSStPLStPCS (in vivo, human kinase); S65 PCSsVPSsPSFCAPS (in vivo, human kinase); S49 CHRLPPGsLSStPLS (in vivo, human kinase); S61 PLStPCSsVPSsPSF (in vivo, human kinase); T57 LSStPLStPCSsVPS (in vivo, human kinase)
- Map1b (microtubule-associated protein 1B): T1265 PPsPIEKtPLGERsV (in vivo); S1260 sLsPsPPsPIEKtPL (in vivo); S1260 sLsPsPPsPIEKtPL (in vivo and in vitro, human kinase); T1265 PPsPIEKtPLGERsV (in vitro, rat kinase); S1260 sLsPsPPsPIEKtPL (in vitro, rat kinase)
- Mapt (microtubule-associated protein tau): T497 ssPGsPGtPGsRsRt (in vivo); S494 sGyssPGsPGtPGsR (in vivo); S491 GERsGyssPGsPGtP (in vivo); S696 PVVsGDtsPRHLsNV (in vivo); S554 NVRSkIGstENLKHQ in Tubulin-binding (in vivo); S688 GAEIVyKsPVVsGDt (in vivo)
- Mcl1 (myeloid cell leukemia sequence 1): S140 kSsGADGsLPStPPP (in vivo)
- Mdm2 (MDM2 proto-oncogene): S240 CLDQDsVsDQFsVEF (in vivo); S254 FEVESLDsEDYsLSD (in vitro)
- Mnx1 (motor neuron and pancreas homeobox 1): S78 GDRLRAEsPsPPRLL (in vivo and in vitro, human kinase); S80 RLRAEsPsPPRLLAA (in vivo and in vitro, human kinase)
- Mob1a (MOB kinase activator 1A): S146 PFPKNFMsVAKTILK in Mob1_phocein (in vivo, human kinase)
- Myb (Myb proto-oncogene, transcription factor): T572 LTSSVLMtPVSEDED (in vivo); T572 LTSSVLMtPVSEDED (in vivo and in vitro, human kinase)
- Myc (Myc proto-oncogene, bHLH transcription factor): T73 KKFELLPtPPLsPsR in Myc_N (in vivo); T73 KKFELLPtPPLsPsR in Myc_N (in vivo, human kinase)
- Myo1c (myosin IC): S1020 DGIIDFTsGSELLIT in Myosin_TH1 (in vivo and in vitro)
- Myocd (myocardin): S458 HFGsTSSsPPIsPAS (in vivo and in vitro, human kinase); S624 GQTHVLSsTFLsPQC (in vivo and in vitro, human kinase); S628 VLSsTFLsPQCsPQH (in vivo and in vitro, human kinase); S462 TSSsPPIsPASsDLS (in vivo and in vitro, human kinase); S454 TGFYHFGsTSSsPPI (in vivo and in vitro, human kinase); S466 PPIsPASsDLSAAGS (in vivo and in vitro, human kinase); S636 PQCsPQHsPLGGLKS (in vivo and in vitro, human kinase); S632 TFLsPQCsPQHsPLG (in vivo and in vitro, human kinase)
- Ndel1 (nudE neurodevelopment protein 1 like 1): S332 PPPGLGSsRPSsAPG (in vivo, human kinase)
- Neurog2 (neurogenin 2): S231 SPYSCTLsPAsPGSD (in vivo); S234 SCTLsPAsPGSDVDy (in vivo); S231 SPYSCTLsPAsPGSD (in vitro, human kinase); S234 SCTLsPAsPGSDVDy (in vitro, human kinase)
- Neurog3 (neurogenin 3): S183 VSQAGNLsPTAsLEE (in vivo, human kinase); S187 GNLsPTAsLEEFPGL (in vivo, human kinase)
- Nfatc2 (nuclear factor of activated T cells, cytoplasmic, calcineurin dependent 2): S215 QNIPAHYsPRtsPIM (in vivo, human kinase); S223 PRtsPIMsPRTsLAE (in vivo, human kinase); S219 AHYsPRtsPIMsPRT (in vivo, human kinase)
- Nfe2l2 (nuclear factor, erythroid derived 2, like 2): S335 MEFNDSDsGIsLNTs (in vivo and in vitro); S355 PEHsVESsIYGDPPP (in vivo and in vitro); S338 NDSDsGIsLNTsPSR (in vivo and in vitro); S342 sGIsLNTsPSRAsPE (in vivo and in vitro); S347 NTsPSRAsPEHsVES (in vivo and in vitro); S351 SRAsPEHsVESsIYG (in vivo and in vitro); S335 MEFNDSDsGIsLNTs (in vivo and in vitro, human kinase); S338 NDSDsGIsLNTsPSR (in vivo and in vitro, human kinase)
- Nr3c1 (nuclear receptor subfamily 3, group C, member 1): S421 GMRPDVSsPPSSSST (in vivo, human kinase)
- Olig2 (oligodendrocyte transcription factor 2): S10 SDASLVSsRPssPEP (in vitro, human kinase)
- Pax3 (paired box 3): S201 ERASAPQsDEGsDID (in vitro, human kinase)
- Pdx1 (pancreatic and duodenal homeobox 1): S66 QGsPPDIsPYEVPPL (in vivo, human kinase); S61 LGSLEQGsPPDIsPY (in vivo, human kinase)
- Pelp1 (proline, glutamic acid and leucine rich protein 1): T751 PVLAPsGtPPPsIPP (in vivo)
- Plekho1 (pleckstrin homology domain containing O1): S341 KAKDPPQsPPDSESE (in vivo); S341 KAKDPPQsPPDSESE (in vitro, human kinase)
- Ppara (peroxisome proliferator activated receptor alpha): S73 SVITDTLsPASSPSS (in vitro, human kinase)
- Pten (phosphatase and tensin homolog): T366 ASSSTSVtPDVsDNE (in vivo)
- Rbm38 (RNA binding motif protein 38): S193 DQYPYAAsPAAATSF (in vivo, human kinase)
- Rcan1 (regulator of calcineurin 1): S165 FLIsPPAsPPVGWKQ in Calcipressin (in vitro); S161 PDKQFLIsPPAsPPV in Calcipressin (in vitro)
- Septin4 (septin 4): S100 FSAPAPLsPSSRPRs (in vivo, human kinase)
- Sirt7 (sirtuin 7): T256 PLNWEAAtEAAsKAD in SIR2 (in vivo); S260 EAAtEAAsKADtILC in SIR2 (in vivo)
- Sox11 (SRY (sex determining region Y)-box 11): S244 SVAKVPAsPTLSSAA (in vitro); S289 PPAPPALsPASSRCV (in vitro); S244 SVAKVPAsPTLSSAA (in vivo, human kinase); S289 PPAPPALsPASSRCV (in vivo, human kinase)
- Sox4 (SRY (sex determining region Y)-box 4): S316 GRSSAAssPAASRSP (in vitro); S315 SGRSSAAssPAASRS (in vitro); S315 SGRSSAAssPAASRS (in vivo, human kinase); S316 GRSSAAssPAASRSP (in vivo, human kinase)
- Ssh2 (slingshot protein phosphatase 2): S32 sGEEECRsQPRsIsE (in vivo and in vitro, human kinase); S21 TTSsPCAsEADsGEE (in vivo and in vitro, human kinase)
- Trarg1 (trafficking regulator of GLUT4 (SLC2A4) 1): S76 PsLsGsPsRVssRRA (in vivo, human kinase); S80 GsPsRVssRRAssVI (in vivo, human kinase)
- Ulk1 (unc-51 like kinase 1): S405 HGRTPsPsPTCSSSP (in vitro); S415 CSSSPSPsGRPGPFS (in vitro); S415 CSSSPSPsGRPGPFS (in vivo, human kinase); S913 KVAELLSsGLQTAID in DUF3543 (in vitro, human kinase); S405 HGRTPsPsPTCSSSP (in vivo, human kinase)
- Vhl (von Hippel-Lindau tumor suppressor): S34 PVLRSVNsREPSQVI in VHL (in vivo)
- Zbed3 (zinc finger, BED type containing 3): S111 MPCPPPPsPtMAAEG (in vivo, human kinase); T113 CPPPPsPtMAAEGDW (in vivo, human kinase)
